# Phikmvvirus DNA polymerase
KEGG ortholog K26625
Symbol: pol
